D-glucuronate degradation III

Organisms with evidence: Pseudomonas syringae, Agrobacterium fabrum str. C58
Source: MetaCyc
The source copy stores no step order; order and directions below are inferred from shared metabolites.

Reaction steps:
1. β-D-glucuronate + NAD+ => D-glucaro-1,5-lactone + NADH + H+ (EC 1.1.1.203; RXN-11407)
   enzyme: D-glucuronate dehydrogenase [Pseudomonas syringae], encoded by udh (PSPTO_1053)
   enzyme: D-glucuronate dehydrogenase [Agrobacterium tumefaciens], encoded by udh (Atu3143)
2. D-glucaro-1,5-lactone + H2O => D-glucarate + H+ (EC 3.1.1.M28; RXN-15921; spontaneous)

Genes (1): udh

Identifier: PWY-8390
Pathway class: D-Glucuronate Degradation
Expected taxonomic range: Comamonadaceae; Burkholderiaceae; Pseudomonadaceae
Key reactions: D-glucuronate dehydrogenase
